An enzyme

The enzyme described above: Transferred to 1.14.14.53
EC 1.14.13.80
Class: Oxidoreductases > Acting on paired donors, with incorporation or reduction of molecular oxygen > With NADH or NADPH as one donor, and incorporation of one atom of oxygen into the other donor

Comment
- Transferred entry: (R)-limonene 6-monooxygenase. Now classified as EC 1.14.14.53, (R)-limonene 6-monooxygenase

History
- EC 1.14.13.80 created 2003, deleted 2017
